Left side:
- 5,7-dibromo-L-tryptophan [5,7-dibromo-L-tryptophan zwitterion]: CHEBI:231978; formula C11H10Br2N2O2, charge 0; SMILES [NH3+][C@@H](Cc1c[nH]c2c(Br)cc(Br)cc12)C(=O)[O-]
- O2 [dioxygen]: CHEBI:15379; formula O2, charge 0; SMILES O=O
Right side:
- 5,7-dibromo-indole-3-carbaldehyde: CHEBI:231980; formula C9H5Br2NO, charge 0; SMILES O=Cc1c[nH]c2c(Br)cc(Br)cc12
- glyoxylate: CHEBI:36655; formula C2HO3, charge -1; SMILES O=CC(=O)[O-]
- NH4(+) [ammonium]: CHEBI:28938; formula H4N, charge 1; SMILES [NH4+]
Reaction SMILES (left to right): [NH3+][C@@H](CC1=CNC2=C1C=C(Br)C=C2Br)C(=O)[O-].O=O>>O=CC1=CNC2=C1C=C(Br)C=C2Br.[H]C(=O)C(=O)[O-].[H][N+]([H])([H])[H]
Status: approved, chemically balanced.

Enzymes curated in Swiss-Prot (1 proteins, 1 organisms):
- Aetokthonos hydrillicola (strain Thurmond2011): aetD, Iron-dependent nitrile synthase (A0A861B387; experimental; PMID:39285206)

Literature: PMID:39285206

These participants make up RHEA:81799: 5,7-dibromo-L-tryptophan + O2 = 5,7-dibromo-indole-3-carbaldehyde + glyoxylate + NH4(+)
